KASII (3-oxoacyl-[acyl-carrier-protein] synthase 2, fabF, UniProt P0AAI5)

Organism: Escherichia coli K-12
EC: 2.3.1.179
Copies in the complex: 2

Function:
Involved in transferase activity, transferring acyl groups other than amino-acyl groups. Catalyzes the condensation reaction of fatty acid synthesis by the addition to an acyl acceptor of two carbons from malonyl-ACP. Has a preference for short chain acid substrates and may function to supply the octanoic substrates for lipoic acid biosynthesis.

Reactions catalysed:
a palmitoleoyl-[acp]  + a malonyl-[acp] + Hydrogen Ion => a holo-[acyl-carrier protein] + Carbon dioxide + 3-oxo-cis-vaccenoyl-[acp] 
2,3,4-saturated fatty acyl-[acp]  + a malonyl-[acp] + Hydrogen Ion => Carbon dioxide + a holo-[acyl-carrier protein] + 3-Oxoacyl-[acyl-carrier protein]
a malonyl-[acp] + Hydrogen Ion + an acetyl-[acp] => Carbon dioxide + a holo-[acyl-carrier protein] + acetoacetyl-[acp]